An enzyme

[Reaction]
  UDP-N-acetyl-alpha-D-glucosamine + beta-D-GlcNAc-(1->2)-[beta-D-GlcNAc-(1->4)]-alpha-D-Man-(1->3)-[beta-D-GlcNAc-(1->2)-[beta-D-GlcNAc-(1->6)]-alpha-D-Man-(1->6)]-beta-D-Man-(1->4)-beta-D-GlcNAc-(1->4)-beta-D-GlcNAc-N-Asn-[protein] = UDP + beta-D-GlcNAc-(1->2)-[beta-D-GlcNAc-(1->4)]-alpha-D-Man-(1->3)-[beta-D-GlcNAc-(1->2)-[beta-D-GlcNAc-(1->4)]-[beta-D-GlcNAc-(1->6)]-alpha-D-Man-(1->6)]-beta-D-Man-(1->4)-beta-D-GlcNAc-(1->4)-beta-D-GlcNAc-N-Asn-[protein]

[Reactions in KEGG]
  UDP-N-acetyl-alpha-D-glucosamine + N-Acetyl-beta-D-glucosaminyl-1,6-(N-acetyl-beta-D-glucosaminyl-1,2)-alpha-D-mannosyl-R <=> UDP + N-Acetyl-beta-D-glucosaminyl-1,6-(N-acetyl-beta-D-glucosaminyl-1,2)-(N-acetyl-beta-D-glucosaminyl-1,4)-alpha-D-mannosyl-R (R04642)
  UDP-N-acetyl-D-glucosamine + G00021 <=> UDP + G00022 (R05992)

[Substrates]
  UDP-N-acetyl-alpha-D-glucosamine; beta-D-GlcNAc-(1->2)-[beta-D-GlcNAc-(1->4)]-alpha-D-Man-(1->3)-[beta-D-GlcNAc-(1->2)-[beta-D-GlcNAc-(1->6)]-alpha-D-Man-(1->6)]-beta-D-Man-(1->4)-beta-D-GlcNAc-(1->4)-beta-D-GlcNAc-N-Asn-[protein]

[Products]
  UDP; beta-D-GlcNAc-(1->2)-[beta-D-GlcNAc-(1->4)]-alpha-D-Man-(1->3)-[beta-D-GlcNAc-(1->2)-[beta-D-GlcNAc-(1->4)]-[beta-D-GlcNAc-(1->6)]-alpha-D-Man-(1->6)]-beta-D-Man-(1->4)-beta-D-GlcNAc-(1->4)-beta-D-GlcNAc-N-Asn-[protein]

[Pathways]
  N-Glycan biosynthesis (map00510)
  Metabolic pathways (map01100)

The enzyme described above: alpha-1,6-mannosyl-glycoprotein 4-beta-N-acetylglucosaminyltransferase
EC 2.4.1.201
Class: Transferases > Glycosyltransferases > Hexosyltransferases
Systematic name: UDP-N-acetyl-alpha-D-glucosamine:N-acetyl-beta-D-glucosaminyl-(1->6)-[N-acetyl-beta-D-glucosaminyl-(1->2)]-alpha-D-mannosyl-glycoprotein 4-beta-N-acetyl-D-glucosaminyltransferase (configuration-inverting)
Also called: MGAT4C (gene name); N-acetylglucosaminyltransferase VI; N-glycosyl-oligosaccharide-glycoprotein N-acetylglucosaminyltransferase VI; uridine diphosphoacetylglucosamine-glycopeptide beta-1->4-acetylglucosaminyltransferase VI; mannosyl-glycoprotein beta-1,4-N-acetylglucosaminyltransferase; GnTVI; GlcNAc-T VI; UDP-N-acetyl-D-glucosamine:2,6-bis(N-acetyl-beta-D-glucosaminyl)-alpha-D-mannosyl-glycoprotein 4-beta-N-acetyl-D-glucosaminyltransferase

[Comment]
  Requires a high concentration of Mn2+ for maximal activity. The enzyme, characterized from hen oviduct membranes, participates in the processing of N-glycans in the Golgi apparatus. It transfers GlcNAc in beta1-4 linkage to a D-mannose residue that already has GlcNAc residues attached at positions 2 and 6 by beta linkages. No homologous enzyme appears to exist in mammals.

[Orthologs]
  alpha-1,3-mannosylglycoprotein beta-1,4-N-acetylglucosaminyltransferase C (MGAT4C, K13748): human MGAT4C

[History]
  EC 2.4.1.201 created 1992, modified 2001, modified 2018

[References]
  Brockhausen I et al. Control of glycoprotein synthesis. Detection and characterization of a novel branching enzyme from hen oviduct, UDP-N-acetylglucosamine:GlcNAc beta 1-6 (GlcNAc beta 1-2)Man alpha-R (GlcNAc to Man) beta-4-N-acetylglucosaminyltransferase VI. J Biol Chem 264:11211-21 (1989) PMID:2525556
  Taguchi T et al. Purification and characterization of UDP-GlcNAc: GlcNAcbeta 1-6(GlcNAcbeta 1-2)Manalpha 1-R [GlcNAc to Man]-beta 1, 4-N-acetylglucosaminyltransferase VI from hen oviduct. J Biol Chem 275:32598-602 (2000) PMID:10903319
  Sakamoto Y et al. Molecular cloning and expression of cDNA encoding chicken UDP-N-acetyl-D-glucosamine (GlcNAc): GlcNAcbeta 1-6(GlcNAcbeta 1-2)- manalpha 1-R[GlcNAc to man]beta 1,4N-acetylglucosaminyltransferase VI. J Biol Chem 275:36029-34 (2000) PMID:10962001
